MNXR164843: reaction in the MetaNetX namespace

Reaction: acetyl-[BryU acyl-carrier protein] + CO2 = malonyl-[BryU acyl-carrier protein] + H(+)
Mass and charge balanced.
EC numbers: 4.1.1.aj

The same reaction in each source database:
- MetaCyc RXN-20480: malonyl-[BryU acyl-carrier protein] + H+ => acetyl-[BryU acyl-carrier protein] + CO2
